Relations of Homo sapiens EDDM3A in Comparative Toxicogenomics Database, through Pathway Commons
Gene-to-gene relations here were derived automatically, often by joining two papers through a shared chemical. They need not mean that one gene acts on the other.

EDDM3A is affected by CGP 52608 [PMID 28238834]; hydralazine [PMID 17183730]; valproic acid [PMID 17183730, 29154799].
EDDM3A is in a complex with RORA.